MNXR134922: 10-methyl-undecanoyl-ACP:malonyl-[acyl-carrier-protein] C-acyltransferase (decarboxylating)

Reaction: CO2 (MNXM13) + ACP (MNXM740696) + 12-methyl-3-oxo-tridecanoyl-ACP (MNXM9685) = Malonyl-acyl-carrierprotein- (MNXM731940) + 10-methyl-undecanoyl-ACP (MNXM8006)
Not balanced or not checked.
EC numbers: 2.3.1.0

The same reaction in each source database:
- ModelSEED rxn05425 (10-methyl-undecanoyl-ACP:malonyl-[acyl-carrier-protein] C-acyltransferase (decarboxylating)): Malonyl-acyl-carrierprotein- + 10-methyl-undecanoyl-ACP = CO2 + ACP + 12-methyl-3-oxo-tridecanoyl-ACP
